Organism: Mammalia
Source: CORUM
Purification: coimmunoprecipitation
Reference: PMID 12370315

Subunits (3):
- MAML3: Mastermind-like protein 3
- NOTCH1: Neurogenic locus notch homolog protein 1
- Rbpj: Recombining binding protein suppressor of hairless

Complex: MAML3-RBP-Jkappa-Notch1 complex
Functions: regulation of RNA biosynthetic process; regulation of transcription, DNA-templated; DNA binding; Notch signaling pathway; nucleus
